CBK1 (SGD:S000005105)
Organism: Saccharomyces cerevisiae S288C
Type: Gene Ontology causal activity model

Annotated activities:
- CBK1 acts in establishment or maintenance of cell polarity [mutant phenotype: PMID 12196508]
- CBK1 acts in regulation of fungal-type cell wall organization [genetic interaction: PMID 19962308]
- CBK1 acts in septum digestion after cytokinesis [mutant phenotype: PMID 12196508]
- CBK1 acts in budding cell apical bud growth [genetic interaction: PMID 11259593]
- CBK1 acts in regulation of protein secretion [mutant phenotype: PMID 30455324]
- CBK1 acts in establishment or maintenance of actin cytoskeleton polarity [mutant phenotype: PMID 11259593]
- CBK1 has protein serine/threonine kinase activity [direct assay: PMID 18715118]
Other statements:
- CBK1 (located in cell cortex) [direct assay: PMID 10970846]
- CBK1 (located in cellular bud neck) [direct assay: PMID 11259593]
- CBK1 (located in cellular bud tip) [direct assay: PMID 10970846]
- CBK1 (located in cellular bud) [direct assay: PMID 12196508]
- CBK1 (located in cytoplasm) [high throughput direct assay: PMID 11914276]
- CBK1 (located in cytoplasmic stress granule) [high throughput direct assay: PMID 26777405]
- CBK1 (located in incipient cellular bud site) [direct assay: PMID 10970846]
- CBK1 (located in mating projection tip) [direct assay: PMID 11747810]
- CBK1 (located in nucleus) [direct assay: PMID 11747810]
- CBK1 (located in prospore membrane) [high throughput direct assay: PMID 24390141]